HTH-type transcriptional regulator DmlR (dmlR, b1799, UniProt P76250)

Organism: Escherichia coli K-12 MG1655
General function: transcription, DNA-templated
Specific function: Transcriptional regulator required for the aerobic growth on D-malate as the sole carbon source. Induces the expression of dmlA in response to D-malate or L- or meso-tartrate. Negatively regulates its own expression.

Gene Ontology:
Function: DNA binding; malate metabolic process; negative regulation of transcription, DNA-templated; positive regulation of transcription, DNA-templated; sequence-specific DNA binding transcription factor activity; transcription, DNA-templated